IL-5 signaling pathway
Organism: Rattus norvegicus. WikiPathways WP44.
This pathway was inferred from Homo sapiens pathway WP127(r20949)] with a 96% conversion rate.
Classified as: interleukin-5 signaling pathway

Interleukin 5 (IL-5) ligand belongs to the cytokine superfamily. IL-5 is a glycoprotein which belongs to the cytokine superfamily. It possesses the four helical bundle motifs that is conserved among several hematopoietic cytokines. IL-5 plays an important role in the proliferation and differentiation of eosinophils. IL-5 induces terminal maturation of eosinophils, prolongs eosinophils survival by delaying apoptotic death, increases eosinophils adhesion to endothelial cells and enhances eosinophils effector function. IL-5 plays important roles in the pathogenesis of asthma, hypereosinophilic syndromes and eosinophil-dependent inflammatory diseases. IL-5 is produced by eosinophils, mast cells, Th2 cells, Tc2 cells and gamma delta T cells. IL-5 exerts influence on different biological activities by associating with the IL-5 receptor.

Steps of the pathway (the order is not curated; it follows the arrows of the diagram):
1. Il5 leads to Il5
2. Il5ra leads to Csf2rb
3. Csf2rb -- Jak2
4. Jak2 leads to Jak2
5. Jak2 leads to Jak1
6. D -- D
7. D leads to Dnm2
8. D leads to Jak2
9. Syk leads to Jak2
10. Syk leads to Lyn
11. Unc119 leads to Lyn
12. D leads to Akt1
13. D leads to Rps6ka1
14. D leads to Rap1gap
15. Vav1 -- D
16. Vav1 leads to Raf1
17. Raf1 leads to Kras
18. Pik3cg leads to Ptk2b
19. Bax leads to Bax (dashed line)
20. Shc1 leads to Grb2
21. D leads to Mapk14
22. Prkcd leads to Prkcd (dashed line)
23. D leads to Jun
24. Nfkb1 leads to Nfkb1 (dashed line)
25. Alox5 leads to Alox5 (dashed line)
26. Foxo3 leads to Ctnnb1 (dashed line)
27. Ctnnb1 -- Foxo3
28. D leads to Syk
29. Btk leads to Btk
30. Map2k2 leads to Map2k2

Also drawn, without a connecting line: Pik3r1; Pik3r2; Stat5a

Gene products (68): Atf2, Stat5b, Bax, Itgb2, Gsk3b, Itgam, Crkl, Foxo3, Pik3r1, Hck, Sh2b2, Pik3r2, Csf2rb, Shc2, Cdkn1b, Ptk2b, Ccnd3, Il2rb, Il5ra, Syk, Alox5, Nfkb1, Shc1, Prkcb, Sox4, Dnm2, Map2k2, Jak1, Mapk1, Grb2, Nfkbia, Icam1, Pla2g4a, Socs1, Jun, Stat5a, Unc119, Kras, Ywhaz, Prkcd, Elk1, Hras, Il5, Cbl, Pik3cg, Mapk3, Stat3, Rps6ka1, Rapgef1, Jak2, Ctnnb1, Akt1, Hcls1, Raf1, Ptpn11, Gsk3a, Alox5ap, Btk, Rap1gap, Mapk14, Ptpn6, Stat1, Vav1, Mapk9, Pim1, Sdcbp, Lyn, Rac1

Diagram labels: CY->PM; Accession Number: NetPath 17; PM->NU; Receptor; Ligand; Molecule in the pathway; Proteins in a complex interaction; Enzyme complex; CY->MT; Molecular association; (Protein-protein interaction); Reaction through unknown mechanisms/molecules; Autophosphorylation; Acetylation; Deacetylation; Glycosylation; Methylation; Demethylation; Palmitoylation; Phosphorylation; Dephosphorylation; Proteolytic cleavage; Sumoylation; CY->NU; Desumoylation; Ubiquitination; Deubiquitination; Activation; Inhibition; Recruitment; Control; Translocation; Cytoplasm; Extracellular; Endosome; Endoplasmic reticulum; Golgi apparatus; Mitochondria; Nucleus; Plasma membrane
References:
- Kandasamy K et al. (2010) NetPath: a public resource of curated signal transduction pathways. Genome Biol. PMID 20067622